Reaction: dihydro-5-azaorotic acid (MNXM1106109) + ferricyanide (MNXM729731) = 5-azaorotic acid (MNXM1108163) + ferrocyanide (MNXM729733)
Not balanced or not checked.

The same reaction in each source database:
- SABIO-RK: Hexacyanoferrate(III) + Dihydro-5-azaorotic acid = Hexacyanoferrate(II) + 5-Azaorotic acid

Names: dihydroorotate oxidase (fumarate)
EC numbers: 1.3.98.1 (dihydroorotate oxidase (fumarate))
Source identifiers: SABIO-RK 11083
MetaNetX MNXR130241
